Cardiac Kallikrein-Kinin System Is Upregulated in Chronic Volume Overload and Mediates an Inflammatory Induced Collagen Loss
Cardiac Kallikrein-Kinin System Is Upregulated in Chronic Volume Overload and Mediates an Inflammatory Induced Collagen Loss. Chih-Chang Wei, et al. PLoS One. 2012;7(6):e40110. PMC3387019, F7

The pure stretch of volume overload induces cardiac kallikrein-kinin upregulation from cardiomyocytes and fibroblasts that result in increased ISF bradykinin and activate kinin B2 receptor. Kallikrein and kinin cause mast cell degranulation. Mast cell degranulation causes the release of proteolytic enzymes like tryptase and chymase, as well as other cytokines that activate MMPs. Chymase also can activate kallikreins, MMPs and degrade collagen and non-collagen extracellular matrix components, such as fibronectin. The increase in bradykinin can further decrease extracellular matrix synthesis. Furthermore, tissue kallikreins can activate the kinin B2 receptor in the absence of kininogen. Because the kininogen substrate is abundant in plasma and tissues, the expression and availability of tissue kallikrein are the rate-limiting factors in kinin production.

Automatic matches of the figure's words to Homo sapiens gene names (unchecked): ACE, ACE2, MMP3
